S-adenosyl-L-methionine biosynthesis in Wolinella succinogenes (strain ATCC 29543 / DSM 1740 / CCUG 13145 / JCM 31913 / LMG 7466 / NCTC 11488 / FDC 602W) (Vibrio succinogenes)

Class: Amino-acid biosynthesis

Sub-pathway: S-adenosyl-L-methionine from L-methionine
Step 1 of 1: S-adenosylmethionine synthase, gene metK (WS1994), UniProt Q7M7Z2, EC 2.5.1.6
  L-methionine + ATP + H2O = S-adenosyl-L-methionine + phosphate + diphosphate [RHEA:21080]
  Cofactors: Mg(2+), K(+)
  Location: Cytoplasm
  Evidence for the pathway: by sequence model
